Pathway figure: Working model for circHIPK3 in HRGC cells
Paper: CircHIPK3 Promotes Metastasis of Gastric Cancer via miR-653-5p/miR-338-3p-NRP1 Axis Under a Long-Term Hypoxic Microenvironment. Yue Jin, et al. Front Oncol. 2020;10:1612. PMC7443574, FIGURE 7
Text mining of the figure suggests these Homo sapiens genes: EPAS1, HIPK3, NRP1, MAPK3, MAPK1, AKT2, AKT3, AKT1

Caption: Working model for circHIPK3 in HRGC cells. Under a long-term hypoxic microenvironment of gastric cancer, circHIPK3 was upregulated by HIF-2α; then circHIPK3 upregulated NRP1 by sponging with miR-653-3p and miR-338-3p followed by relieving the transcriptional suppress of NRP1; finally, NRP1 promoted metastasis by activating ERK and AKT pathway.
